Members of one enzyme class:

- cytochrome-c3 hydrogenase. 2 Fe(III)-[cytochrome c3] + H2 = 2 Fe(II)-[cytochrome c3] + 2 H(+)

These make up enzyme class EC 1.12.2.-: Oxidoreductases > Acting on hydrogen as donors > With a cytochrome as acceptor.
